microRNA: hsa-miR-340-3p
Species: Mus musculus
Database: miRTarBase
Content: experimentally tested microRNA to target interactions; genes are those of the organism named

Weak evidence from HITS-CLIP聽, PMID 24038734 (1):
H6pd
